Organism: Thermotoga petrophila (strain ATCC BAA-488 / DSM 13995 / JCM 10881 / RKU-1)

Sub-pathway: (S)-dihydroorotate from bicarbonate
Step 1 of 3: Carbamoyl phosphate synthase large chain, gene carB (Tpet_0363), UniProt A5IJL8, EC 6.3.4.16, 6.3.5.5
  hydrogencarbonate + L-glutamine + 2 ATP + H2O = carbamoyl phosphate + L-glutamate + 2 ADP + phosphate + 2 H(+) [RHEA:18633]
  hydrogencarbonate + NH4(+) + 2 ATP = carbamoyl phosphate + 2 ADP + phosphate + 2 H(+) [RHEA:18029]
  Cofactors: Mg(2+), Mn(2+)
  Function: Large subunit of the glutamine-dependent carbamoyl phosphate synthetase (CPSase). CPSase catalyzes the formation of carbamoyl phosphate from the ammonia moiety of glutamine, carbonate, and phosphate donated by ATP, constituting the first step of 2 biosynthetic pathways, one leading to arginine and/or urea and the other to pyrimidine nucleotides. The large subunit (synthetase) binds the substrates ammonia (free or transferred from glutamine from the small subunit), hydrogencarbonate and ATP and carries out an ATP-coupled ligase reaction, activating hydrogencarbonate by forming carboxy phosphate which reacts with ammonia to form carbamoyl phosphate.
  Evidence for the pathway: by sequence model

Sub-pathway: orotate from (S)-dihydroorotate (NAD(+) route)
Step 1 of 1: Dihydroorotate dehydrogenase B (NAD(+)), catalytic subunit, gene pyrD (Tpet_0586), UniProt A5IK84, EC 1.3.1.14
  (S)-dihydroorotate + NAD(+) = orotate + NADH + H(+) [RHEA:13513]
  Cofactors: FMN
  Location: Cytoplasm
Step 1 of 1: Putative dihydroorotate dehydrogenase B (NAD(+)), electron transfer subunit, gene pyrK (Tpet_0585), UniProt A5IK83
  Cofactors: [2Fe-2S] cluster, FAD
  Function: Responsible for channeling the electrons from the oxidation of dihydroorotate from the FMN redox center in the PyrD type B subunit to the ultimate electron acceptor NAD(+).

Sub-pathway: UMP from orotate
Step 1 of 2: Orotate phosphoribosyltransferase, gene pyrE (Tpet_0588), UniProt A5IK86, EC 2.4.2.10
  orotidine 5'-phosphate + diphosphate = orotate + 5-phospho-alpha-D-ribose 1-diphosphate [RHEA:10380]
  Cofactors: Mg(2+)
  Evidence for the pathway: by sequence model

Pathway: UMP biosynthesis via de novo pathway (pyrimidine metabolism) in Thermotoga petrophila (strain ATCC BAA-488 / DSM 13995 / JCM 10881 / RKU-1).
